# hsa-miR-6779-5p

Organism: Homo sapiens
Source: miRTarBase
Content: experimentally tested microRNA to target interactions; genes are those of the organism named

Weak evidence from HITS-CLIP, PMID 19536157 (7):
ZCCHC24, BTNL3, DPYSL5, PGPEP1, SCAND3, RBM48, ZNF503

Weak evidence from HITS-CLIP, PMID 22927820 (2):
- ZNF674 (zinc finger protein 674)
- SNX27 (sorting nexin 27)

Weak evidence from HITS-CLIP, PMID 23313552 (89):
ADIPOQ, AGBL5, AGXT2, ANKRD40, ARL10, ASXL2, ATP6AP1, C11orf58, C3, CACNG8, CAMLG, CDH7, CEP104, CLCC1, COX18, DHDDS, DHODH, DSN1, DTD2, EPG5, EVI5, FBXO45, FNDC3B, FNIP1, FOLR1,
FUT2, FYTTD1, GAPVD1, GARIN1A, GEMIN4, GLUL, GOLGA3, GP5, GPBP1, GPKOW, INMT, KIAA1328, LLGL1, MANSC1, MED16, MICOS10, MIER3, MOCS3, MRNIP, MSL2, MYADM, NCMAP, NDUFS5, NUDT7, PIGR,
PJVK, PLLP, PNMA2, PURB, QPCTL, RAB33B, RAB4A, SCNM1, SFT2D2, SIT1, SLC1A5, SLC27A1, SLC60A1, SNRPD3, SPAST, STK38, SYTL3, TACO1, TES, TMEM120B, TMPRSS12, TNFRSF13C, TTC21B, UGGT1, WARS1,
WSB1, YME1L1, ZMYM1, ZNF117, ZNF17, ZNF417, ZNF460, ZNF548, ZNF641, ZNF681, ZNF695, ZNF708, ZNF749, ZYG11A

Weak evidence from HITS-CLIP, PMID 23706177 (21):
- ARL8B (ARF like GTPase 8B)
- BRI3BP (BRI3 binding protein)
- COX6B1 (cytochrome c oxidase subunit 6B1)
- DUSP19 (dual specificity phosphatase 19)
- EIF4A3 (eukaryotic translation initiation factor 4A3)
- EXOSC2 (exosome component 2)
- F2RL2 (coagulation factor II thrombin receptor like 2)
- IBA57 (iron-sulfur cluster assembly factor IBA57)
- IKZF3 (IKAROS family zinc finger 3)
- INTS7 (integrator complex subunit 7)
- ITGA3 (integrin subunit alpha 3)
- KAT7 (lysine acetyltransferase 7)
- PHACTR4 (phosphatase and actin regulator 4)
- PLEKHB2 (pleckstrin homology domain containing B2)
- PRIM2 (DNA primase subunit 2)
- PRXL2C (peroxiredoxin like 2C)
- SAR1A (secretion associated Ras related GTPase 1A)
- SLC11A2 (solute carrier family 11 member 2)
- SMS (spermine synthase)
- TRMT9B (tRNA methyltransferase 9B (putative))
- ZNF573 (zinc finger protein 573)

Weak evidence from HITS-CLIP, PMID 23824327 (197):
ABI2, ACAA2, ACAP2, AFG2A, AGAP9, AHR, AKIP1, ANGPT4, ANKFY1, APOBEC3F, AQP6, ARMH3, ARSK, ATF6, ATL3, ATP1B4, ATP6V1A, BPNT1, CAPN7, CAPZB, CBY3, CCDC77, CCL22, CCNF, CD3D,
CDKAL1, CEP43, CEP97, CERT1, CHMP1B, CHORDC1, CLEC7A, CLSTN1, COXFA4P1, CPM, CPSF2, CRCP, CRIPT, CRKL, CRTAP, CSTF1, DESI1, DNAJC10, DNAL1, DOCK7, DSEL, EBNA1BP2, EHD2, ERCC6L2, EXTL3,
FAT3, FBXW8, FOSL2, FRRS1, GCNT4, GGCX, GLP2R, GPC4, HECTD3, HINT1, HOOK3, HSD17B12, IGF1, IGSF6, ING1, ITGB3, KIAA1210, KIF1C, KLHL21, KLHL26, KLLN, LINC00598, LONRF2, LRIG2, LRRC47,
LYSET, MACF1, MARCHF6, MBL2, MCF2L2, MMAB, MOB1B, MRO, MRPS16, MSRB2, MTMR10, MYH9, NANOS1, NAV1, NDUFA7, NHLRC2, NKRF, NPR1, NUDT19, NUP155, NUP43, OSBPL10, OSBPL2, PAPOLA, PAQR5,
PCDHB11, PCNP, PDE7A, PGAM5, PLCE1, PLD6, PLEKHA1, PLEKHH1, PMPCA, POLR2J3, POLR3D, POLR3K, POPDC1, PPEF2, PPM1D, PPM1L, PPTC7, PRECSIT, PRICKLE1, PRRG4, PTRH2, RAB36, RAP2B, RASSF9, RBBP4,
RBMS2, RFTN2, RHOF, RMDN1, RNF24, RPH3AL, RPL7L1, RRAD, SCD5, SCUBE3, SGTB, SLC10A6, SLC16A4, SLC19A3, SLC1A2, SLC25A34, SLC29A4, SLC38A7, SLFN12L, SMAD9, SNRPD1, SNX1, SSR1, SSR3, STK4,
STRIP2, SYNJ2, TASOR, TBC1D19, TESMIN, THAP5, TIAL1, TIMM50, TLN1, TMEM91, TMPRSS11BNL, TMTC1, TNS4, TOR1AIP2, TOX4, TRAF3IP2, TRIM13, TRIM65, TRIM66, TRUB2, TTC39B, TTC9C, UBE2D4, UBXN2B, ULBP3,
UPK3BL1, UQCRQ, WDR55, WDR75, WHAMM, WIZ, WWTR1, XKR4, ZKSCAN3, ZNF124, ZNF264, ZNF280C, ZNF284, ZNF324B, ZNF451, ZNF500, ZNF607, ZNF665, ZNF701, ZNF770, ZNF878, ZSCAN29

Weak evidence from HITS-CLIP, PMID 24906430 (1):
UBLCP1

Weak evidence from HITS-CLIP, PMID 27418678 (11):
ARL5C, CERS4, MAPKAPK5, MATN3, NRIP3, RAB21, RBM43, SHISA2, SOX6, TRAPPC2, TVP23C

Weak evidence from PAR-CLIP, PMID 20371350 (18):
- TPCN2 (two pore segment channel 2)
- ONECUT3 (one cut homeobox 3)
- NF2 (NF2, moesin-ezrin-radixin like (MERLIN) tumor suppressor)
- EXOC8 (exocyst complex component 8)
- TRIB1 (tribbles pseudokinase 1)
- PLAGL2 (PLAG1 like zinc finger 2)
- HES6 (hes family bHLH transcription factor 6)
- ZBTB37 (zinc finger and BTB domain containing 37)
- IQSEC3 (IQ motif and Sec7 domain ArfGEF 3)
- TFIP11 (tuftelin interacting protein 11)
- GPRC5C (G protein-coupled receptor class C group 5 member C)
- ARPC3 (actin related protein 2/3 complex subunit 3)
- SUSD1 (sushi domain containing 1)
- DNAH10OS (dynein axonemal heavy chain 10 opposite strand)
- ETV3 (ETS variant transcription factor 3)
- GCFC2 (GC-rich sequence DNA-binding factor 2)
- SLC35E2A (solute carrier family 35 member E2A (pseudogene))
- DNAJC24 (DnaJ heat shock protein family (Hsp40) member C24)

Weak evidence from PAR-CLIP, PMID 21572407 (7):
BMP3, C19orf47, KLF8, LY6G5B, SPTLC2, TJAP1, TMEM33

Weak evidence from PAR-CLIP, PMID 22012620 (5):
- CRIPTO3 (cripto, EGF-CFC family member 3)
- DYRK2 (dual specificity tyrosine phosphorylation regulated kinase 2)
- MBOAT2 (membrane bound glycerophospholipid O-acyltransferase 2)
- PHC1 (polyhomeotic homolog 1)
- RPRD2 (regulation of nuclear pre-mRNA domain containing 2)

Weak evidence from PAR-CLIP, PMID 22100165 (4):
RAD51B AQR ZNF491 BEST3

Weak evidence from PAR-CLIP, PMID 23446348 (41):
- SF3B3 (splicing factor 3b subunit 3)
- UBXN2A (UBX domain protein 2A)
- PRKAR2A (protein kinase cAMP-dependent type II regulatory subunit alpha)
- MED28 (mediator complex subunit 28)
- IRAK3 (interleukin 1 receptor associated kinase 3)
- DFFA (DNA fragmentation factor subunit alpha)
- SLC25A45 (solute carrier family 25 member 45)
- GHITM (growth hormone inducible transmembrane protein)
- GNG4 (G protein subunit gamma 4)
- TMEM41B (transmembrane protein 41B)
- NCKIPSD (NCK interacting protein with SH3 domain)
- RPP30 (ribonuclease P/MRP subunit p30)
- ZCCHC8 (zinc finger CCHC-type containing 8)
- ZNF703 (zinc finger protein 703)
- ZNF860 (zinc finger protein 860)
- ADAMTS4 (ADAM metallopeptidase with thrombospondin type 1 motif 4)
- METTL14 (methyltransferase 14, N6-adenosine-methyltransferase non-catalytic subunit)
- LSG1 (large 60S subunit nuclear export GTPase 1)
- DNAH17 (dynein axonemal heavy chain 17)
- NRF1 (nuclear respiratory factor 1)
- ARL5B (ARF like GTPase 5B)
- RAD51 (RAD51 recombinase)
- FBXW2 (F-box and WD repeat domain containing 2)
- SUGT1 (SGT1 assembly cochaperone of MIS12 kinetochore complex)
- CEP20 (centrosomal protein 20)
- XIAP (X-linked inhibitor of apoptosis)
- SUMF2 (sulfatase modifying factor 2)
- DNAJC8 (DnaJ heat shock protein family (Hsp40) member C8)
- NKAP (NFKB activating protein)
- ESCO2 (establishment of sister chromatid cohesion N-acetyltransferase 2)
- ZNF70 (zinc finger protein 70)
- PDGFRA (platelet derived growth factor receptor alpha)
- TMEM167A (transmembrane protein 167A)
- RRP7A (ribosomal RNA processing 7 homolog A)
- ALG10B (ALG10 alpha-1,2-glucosyltransferase B)
- ZFAND4 (zinc finger AN1-type containing 4)
- ZNF250 (zinc finger protein 250)
- TMEM11 (transmembrane protein 11)
- TNRC6A (trinucleotide repeat containing adaptor 6A)
- FTO (FTO alpha-ketoglutarate dependent dioxygenase)
- DUSP28 (dual specificity phosphatase 28)

Weak evidence from PAR-CLIP, PMID 23592263 (100):
- ACADL (acyl-CoA dehydrogenase long chain)
- ADA2 (adenosine deaminase 2)
- ADAR (adenosine deaminase RNA specific)
- AK2 (adenylate kinase 2)
- ANKRD13B (ankyrin repeat domain 13B)
- ARRB2 (arrestin beta 2)
- B3GALT5 (beta-1,3-galactosyltransferase 5)
- BAK1 (BCL2 antagonist/killer 1)
- BTF3L4 (basic transcription factor 3 like 4)
- CES3 (carboxylesterase 3)
- CIAPIN1 (cytokine induced apoptosis inhibitor 1)
- CLSPN (claspin)
- COL5A1 (collagen type V alpha 1 chain)
- CRISPLD2 (cysteine rich secretory protein LCCL domain containing 2)
- CRLF3 (cytokine receptor like factor 3)
- CTDNEP1 (CTD nuclear envelope phosphatase 1)
- CTNND1 (catenin delta 1)
- CYP20A1 (cytochrome P450 family 20 subfamily A member 1)
- CYP2W1 (cytochrome P450 family 2 subfamily W member 1)
- DDX19A (DEAD-box helicase 19A)
- DHX40 (DEAH-box helicase 40)
- DISC1 (DISC1 scaffold protein)
- DPH2 (diphthamide biosynthesis 2)
- DPM2 (dolichyl-phosphate mannosyltransferase subunit 2, regulatory)
- EPHB2 (EPH receptor B2)
- FADS6 (fatty acid desaturase 6)
- FBXL18 (F-box and leucine rich repeat protein 18)
- FEM1A (fem-1 homolog A)
- GCDH (glutaryl-CoA dehydrogenase)
- GIGYF1 (GRB10 interacting GYF protein 1)
- HAUS3 (HAUS augmin like complex subunit 3)
- HAVCR2 (hepatitis A virus cellular receptor 2)
- HNRNPUL1 (heterogeneous nuclear ribonucleoprotein U like 1)
- HOXC4 (homeobox C4)
- KANSL1 (KAT8 regulatory NSL complex subunit 1)
- KBTBD12 (kelch repeat and BTB domain containing 12)
- KHSRP (KH-type splicing regulatory protein)
- KLHDC8A (kelch domain containing 8A)
- LAX1 (lymphocyte transmembrane adaptor 1)
- LRRC20 (leucine rich repeat containing 20)
- MAT2A (methionine adenosyltransferase 2A)
- MAZ (MYC associated zinc finger protein)
- MBD6 (methyl-CpG binding domain protein 6)
- MIGA2 (mitoguardin 2)
- MLLT1 (MLLT1 super elongation complex subunit)
- MORN4 (MORN repeat containing 4)
- MPLKIP (M-phase specific PLK1 interacting protein)
- MRPL12 (mitochondrial ribosomal protein L12)
- MYH11 (myosin heavy chain 11)
- NCOR2 (nuclear receptor corepressor 2)
- NOA1 (nitric oxide associated 1)
- OPA3 (outer mitochondrial membrane lipid metabolism regulator OPA3)
- OTULINL (OTU deubiquitinase with linear linkage specificity like)
- PDE7B (phosphodiesterase 7B)
- PFKFB3 (6-phosphofructo-2-kinase/fructose-2,6-biphosphatase 3)
- PGAM4 (phosphoglycerate mutase family member 4)
- PGM2L1 (phosphoglucomutase 2 like 1)
- PHAX (phosphorylated adaptor for RNA export)
- PHF12 (PHD finger protein 12)
- PIM3 (Pim-3 proto-oncogene, serine/threonine kinase)
- PITPNA (phosphatidylinositol transfer protein alpha)
- PLXND1 (plexin D1)
- PNPLA6 (patatin like domain 6, lysophospholipase)
- QDPR (quinoid dihydropteridine reductase)
- RAB2B (RAB2B, member RAS oncogene family)
- RARA (retinoic acid receptor alpha)
- RBM8A (RNA binding motif protein 8A)
- RFT1 (RFT1 glycolipid translocator homolog)
- SACK1B (scaffolding CK1 anchoring protein B)
- SCAMP4 (secretory carrier membrane protein 4)
- SERAC1 (serine active site containing 1)
- SIGLEC14 (sialic acid binding Ig like lectin 14)
- SIPA1 (signal-induced proliferation-associated 1)
- SLC35F6 (solute carrier family 35 member F6)
- SLC7A5 (solute carrier family 7 member 5)
- SRRD (SRR1 domain containing)
- SSBP2 (single stranded DNA binding protein 2)
- TANGO2 (transport and golgi organization 2 homolog)
- TBXA2R (thromboxane A2 receptor)
- TLCD2 (TLC domain containing 2)
- TM6SF2 (transmembrane 6 superfamily member 2)
- TMEM184C (transmembrane protein 184C)
- TMEM209 (transmembrane protein 209)
- TMEM239 (transmembrane protein 239)
- TMEM63C (transmembrane protein 63C)
- TOMM20 (translocase of outer mitochondrial membrane 20)
- TSPYL4 (TSPY like 4)
- TTLL1 (TTL family tubulin polyglutamylase complex subunit L1)
- TTLL9 (tubulin tyrosine ligase like 9)
- UBE2B (ubiquitin conjugating enzyme E2 B)
- UST (uronyl 2-sulfotransferase)
- WNT7B (Wnt family member 7B)
- XRCC6 (X-ray repair cross complementing 6)
- YAE1 (YAE1 maturation factor of ABCE1)
- ZFP69B (ZFP69 zinc finger protein B)
- ZNF317 (zinc finger protein 317)
- ZNF394 (zinc finger protein 394)
- ZNF490 (zinc finger protein 490)
- ZNF557 (zinc finger protein 557)
- ZNF584 (zinc finger protein 584)

Weak evidence from PAR-CLIP, PMID 24398324 (3):
H2BC5, KRT8, SNTN

Weak evidence from PAR-CLIP, PMID 26701625 (72):
ADRM1, AGAP1, AHDC1, ALDOA, BCL2L1, BICDL1, C11orf98, C17orf75, CDCP1, CDKN1A, CHST1, CLEC17A, CRY2, CSNK1D, DUSP4, EIF1AD, FAHD1, FURIN, GEN1, GPRC5A, GTF3C1, HMGA1, IP6K1, KCNK5, KDM2A,
KLC2, KLHDC10, KLHL36, MICB, MICOS10-NBL1, MYO18A, MYPN, NACC1, NBL1, NCEH1, NECTIN1, NFIC, NPTXR, NTSR1, PCCB, PEAK1, PELP1, PGAM1, PGBD4, PHC2, PLCD3, PPP2R1A, PRRC2B, PSME3, RAB1B,
RNF187, RPAP1, SART3, SETD7, SLC5A5, SMC1A, SPEM1, SPRY4, SUPT7L, TCTN2, TERF1, TGFBR3L, TRAF7, TRMU, TSKU, ULK2, YWHAZ, YY1, ZBTB3, ZNF560, ZNF587, ZNF726

Weak evidence from PAR-CLIP, PMID 27292025 (89):
- SERTAD1 (SERTA domain containing 1)
- GCNT3 (glucosaminyl (N-acetyl) transferase 3, mucin type)
- RESF1 (retroelement silencing factor 1)
- GINM1 (glycosylated integral membrane protein 1)
- ZNF713 (zinc finger protein 713)
- RDH10 (retinol dehydrogenase 10)
- MSMO1 (methylsterol monooxygenase 1)
- RPL18A (ribosomal protein L18a)
- MDM2 (MDM2 proto-oncogene)
- HOMEZ (homeobox and leucine zipper encoding)
- TRAPPC2B (trafficking protein particle complex subunit 2B)
- BCL10 (BCL10 immune signaling adaptor)
- RAB5B (RAB5B, member RAS oncogene family)
- MRPS23 (mitochondrial ribosomal protein S23)
- PLEKHG3 (pleckstrin homology and RhoGEF domain containing G3)
- CRPPA (CDP-L-ribitol pyrophosphorylase A)
- IGSF8 (immunoglobulin superfamily member 8)
- TYRO3 (TYRO3 protein tyrosine kinase)
- ESF1 (ESF1 nucleolar pre-rRNA processing protein)
- RASA4 (RAS p21 protein activator 4)
- PDZD8 (PDZ domain containing 8)
- EEF2K (eukaryotic elongation factor 2 kinase)
- NOL9 (nucleolar protein 9)
- OCIAD2 (OCIA domain containing 2)
- TGS1 (trimethylguanosine synthase 1)
- FDXACB1 (ferredoxin-fold anticodon binding domain containing 1)
- YWHAB (tyrosine 3-monooxygenase/tryptophan 5-monooxygenase activation protein beta)
- CYP51A1 (cytochrome P450 family 51 subfamily A member 1)
- CDR1 (cerebellar degeneration related 1)
- POTEG (POTE ankyrin domain family member G)
- ZNF790 (zinc finger protein 790)
- XTBD1 (XRN2 binding domain containing 1)
- PPFIBP1 (PPFIB scaffold protein 1)
- TMED10 (transmembrane p24 trafficking protein 10)
- MYOM2 (myomesin 2)
- USP6NL (USP6 N-terminal like)
- TRIM72 (tripartite motif containing 72)
- SRSF7 (serine and arginine rich splicing factor 7)
- BKGD (beta-keto-L-gulonate decarboxylase)
- YES1 (YES proto-oncogene 1, Src family tyrosine kinase)
- INTS13 (integrator complex subunit 13)
- VPS53 (VPS53 subunit of GARP complex)
- STYX (serine/threonine/tyrosine interacting protein)
- MYBL2 (MYB proto-oncogene like 2)
- WFDC8 (WAP four-disulfide core domain 8)
- SCRG1 (stimulator of chondrogenesis 1)
- NPC1L1 (NPC1 like intracellular cholesterol transporter 1)
- RIF1 (replication timing regulatory factor 1)
- ABCG8 (ATP binding cassette subfamily G member 8)
- RANBP6 (RAN binding protein 6)
- TNNI1 (troponin I1, slow skeletal type)
- ZSCAN22 (zinc finger and SCAN domain containing 22)
- TCF23 (transcription factor 23)
- GNAI3 (G protein subunit alpha i3)
- SENP5 (SUMO specific peptidase 5)
- CDC42EP4 (CDC42 effector protein 4)
- FOXK1 (forkhead box K1)
- CNBP (CCHC-type zinc finger nucleic acid binding protein)
- ZNF329 (zinc finger protein 329)
- YPEL2 (yippee like 2)
- SCO1 (synthesis of cytochrome C oxidase 1)
- FAM241A (family with sequence similarity 241 member A)
- GIPC1 (GIPC PDZ domain containing family member 1)
- SPATA2 (spermatogenesis associated 2)
- NFAT5 (nuclear factor of activated T cells 5)
- FBXO48 (F-box protein 48)
- DNTTIP2 (deoxynucleotidyltransferase terminal interacting protein 2)
- HEXA (hexosaminidase subunit alpha)
- REEP3 (receptor accessory protein 3)
- LRRC3C (leucine rich repeat containing 3C)
- PPP1R3G (protein phosphatase 1 regulatory subunit 3G)
- DMKN (dermokine)
- S1PR2 (sphingosine-1-phosphate receptor 2)
- STX3 (syntaxin 3)
- FOXP4 (forkhead box P4)
- FAM151B (family with sequence similarity 151 member B)
- CYTH2 (cytohesin 2)
- SP140L (SP140 like nuclear body protein)
- TRMO (tRNA methyltransferase O)
- GNPTG (N-acetylglucosamine-1-phosphate transferase subunit gamma)
- CGNL1 (cingulin like 1)
- PTK6 (protein tyrosine kinase 6)
- ASPA (aspartoacylase)
- TTL (tubulin tyrosine ligase)
- C6orf132 (chromosome 6 open reading frame 132)
- POTEM (POTE ankyrin domain family member M)
- TXNDC16 (thioredoxin domain containing 16)
- PPP1R12B (protein phosphatase 1 regulatory subunit 12B)
- PRR5-ARHGAP8 (PRR5-ARHGAP8 readthrough)
